Motor neuron axon guidance enabled by col15a1b Drer
Organism: Danio rerio
Type: Gene Ontology causal activity model
Gene products: col15a1b, tncb

Activities:
1. activity of col15a1b [genetic interaction, mutant phenotype: PMID 38502691]
   is causally upstream of or within motor neuron axon guidance [genetic interaction, mutant phenotype: PMID 38502691]

2. activity of tncb [genetic interaction, mutant phenotype: PMID 38502691]
   is causally upstream of or within motor neuron axon guidance [genetic interaction, mutant phenotype: PMID 38502691]